Organism: Oryza sativa

Steps in order, forming a cycle whose starting point here is arbitrary:

Step 1: citrate <=> isocitrate
Inputs: CIT
Outputs: ISCIT
Takes place in: mitochondrial matrix
Catalysed by: ACO, aconitate hydratase activity (EC 4.2.1.3)
Mitochondrial aconitase reversibly converts citrate to isocitrate via a cis-aconitate intermediate. Two candidate rice aconitase enzymes have been identified by similarity to Arabidopsis thaliana proteins.
Where:
  CIT = citrate(3-)
  ISCIT = D-threo-isocitrate(3-)
  ACO = any of aconitate hydratase 1 (LOC_OS08G09200.1) (Os08g0191100), aconitate hydratase 2 (LOC_OS03G04410.1) (Os03g0136900)
Leads to: step 2

Step 2: isocitrate + NAD+ => 2-oxoglutarate + CO2 + NADH + H+
Inputs: ISCIT + NAD+
Outputs: 2OG + CO2 + NADH + H+
Takes place in: mitochondrial matrix
Catalysed by: IDH (NAD) complex, isocitrate dehydrogenase (NAD+) activity (EC 1.1.1.41)
Mitochondrial isocitrate dehydrogenase catalyzes the reaction of isocitrate and NAD+ to form 2-oxoglutarate, CO2 and NADH + H+. The enzyme is a complex of regulatory and catalytic subunits, and has been characterized experimentally in rice as a component of the process by which inorganic nitrogen is assimilated and used for amino acid biosynthesis in root cells (Akibo et al. 2005).
Where:
  2OG = 2-oxoglutarate(2-)
  IDH (NAD) complex = complex of Isocitrate dehydrogenase (NAD) regulatory subunit, IDH (NAD) c (LOC_OS01G16900.1) (Os01g0276100)
  Isocitrate dehydrogenase (NAD) regulatory subunit = any of IDH (NAD) r1 (LOC_OS02G38200.1) (Os02g0595500), IDH (NAD) r2 (LOC_OS04G40310.1
References, PMID: 16120687
Leads to: step 3

Step 3: 2-oxoglutarate + coA-SH + NAD+ => succinyl-CoA + CO2 + NADH + H+
Inputs: 2OG + CoA-SH + NAD+
Outputs: SUCC-CoA + CO2 + NADH + H+
Takes place in: mitochondrial matrix
Catalysed by: OGDH complex, obsolete oxoglutarate dehydrogenase (NAD+) activity (EC 1.2.1.105)
The mitochondrial OGDH complex catalyzes the reaction of 2-oxoglutarate, coA-SH, and NAD+ to form succinyl-CoA, CO2, andNADH + H+. Putative rice OGDH E1, E2, and E3 subunit proteins have been identified based on sequence similarity with Arabidopsis thaliana orthologues. The stoichiometry of the rice complex is unknown.
Where:
  CoA-SH = coenzyme A(4-)
  SUCC-CoA = succinyl-CoA(5-)
  OGDH complex = complex of 2-oxoglutarate dehydrogenase E1 component, 2-oxoglutarate dehydrogenase E2 component putative (Os04g0394200), LPDE3
  2-oxoglutarate dehydrogenase E1 component = any of 2-oxoglutarate dehydrogenase E1 component putative 1 (OsI_15669), 2-oxoglutarate dehydrogenase E1 component putative 2 (Os07g0695800)
  LPDE3 = any of LPDE3-1 (LOC_OS01G22520.1), LPDE3-2 (LOC_OS05G06750.1)
Leads to: step 4

Step 4: succinyl-CoA + ADP + orthophosphate => succinate + ATP + CoA-SH
Inputs: SUCC-CoA + ADP + Pi
Outputs: SUCCA + ATP + CoA-SH
Takes place in: mitochondrial matrix
Catalysed by: SCS dimer, succinate-CoA ligase (ADP-forming) activity (EC 6.2.1.5)
Mitochndrial SCS (succinyl-CoA ligase) catalyzes the reaction of succinyl-CoA, ADP, and orthophosphate to form succinate, ATP, and CoA-SH. The rice enzyme has not been experimentally characterized but is inferred to be a heterodimer by orthology to well-studied tomato proteins (Studart-Guimaraes et al. 2005).
Where:
  SUCCA = succinate(2-)
  SCS dimer = complex of SCS alpha (LOC_OS07G38970.1) (Os07g0577700), SCS beta (LOC_OS02G40830.1) (Os02g0621700)
References, PMID: 16270230
Leads to: step 5

Step 5: succinate + ubiquinone => fumarate + ubiquinol
Inputs: SUCCA [mitochondrial matrix] + CoQ [mitochondrial inner membrane]
Outputs: FUMA [mitochondrial matrix] + QH2 [mitochondrial inner membrane]
Catalysed by: SDH complex [mitochondrial inner membrane], succinate dehydrogenase (quinone) activity (EC 1.3.5.1)
The succinate dehydrogenase complex catalyzes the reaction of succinate and ubiquinone to form fumarate and ubiquinol. The electrons yielded in this reaction ultimately enter mitochondrial electron transport via FAD. The rice complex has not been studied experimentally; the identities of its components are inferred by homology from those of the better-studied Arabidopsis thaliana complex (Figueroa et al. 2001, 2002).
Where:
  CoQ = coenzyme Q10
  FUMA = fumarate(2-)
  QH2 = ubiquinol
  SDH complex = complex of SDH1 (LOC_OS07G04240.1), SDH2 subunits, SDH3 subunits, SDH4 (LOC_Os01g70980)
  SDH2 subunits = any of SDH2-1 (LOC_OS08G02640.1) (Os08g0120000), SDH2-3 (LOC_OS09G20440.1) (SDH2-2)
  SDH3 subunits = any of SDH3-1 (LOC_OS02G02940.1), SDH3-2 (LOC_OS07G33680.1)
References, PMID: 11442063, 12374303
Leads to: step 6

Step 6: fumarate + H2O <=> malate
Inputs: FUMA + H2O
Outputs: MAL
Takes place in: mitochondrial matrix
Catalysed by: FUM1 (LOC_Os03g21950.1) (Os03g0337900), fumarate hydratase activity (EC 4.2.1.2)
Mitochondrial fumarate hydratase (FUM1) catalyzes the reversible reaction of fumarate and H2) to form malate. The rice FUM1 enzyme has not been characterized experimentally; its properties are inferred from those of better-studied plant orthologues.
Where:
  MAL = (S)-malate(2-)
Leads to: step 8, step 7

Step 7: malate + NAD+ <=> oxaloacetate + NADH + H+
Inputs: MAL + NAD+
Outputs: OA + NADH + H+
Takes place in: mitochondrial matrix
Catalysed by: MDH, L-malate dehydrogenase (NAD+) activity (EC 1.1.1.37)
Mitochondrial malate dehydrogenase catalyzes the reversible reaction of malate and NAD+ to form oxaloacetate and NADH + H+. The rice enzymes that catalyze this reaction have not been studied experimentally but two candidate proteins have been identified on the basis of sequence similarity to malate dehydrogenase enzymes of other, better-studied plant species.
Where:
  OA = oxaloacetate(2-)
  MDH = any of MDH1 (LOC_OS01G46070.1) (Os01g0649100), MDH2 (LOC_OS05G49880.1) (Os05g0574400)
Leads to: step 10

Step 8: MAL [mitochondrial matrix]->PYR [mitochondrial matrix]
Inputs: MAL + NAD+
Outputs: PYR + NADH + H+ + CO2
Takes place in: mitochondrial matrix
Catalysed by: Malate dehydrogenase (decarboxylating), malate dehydrogenase (decarboxylating) (NAD+) activity (EC 1.1.1.39)
Malate is converted into pyruvate through the catalytic activity of Malate dehydrogenase (decarboxylating)
Where:
  PYR = pyruvate
  Malate dehydrogenase (decarboxylating) = any of Malate dehydrogenase (decarboxylating) (LOC_Os10g35960), Malate dehydrogenase (decarboxylating) (LOC_Os07g31380) (Os07g0496200)
Leads to: step 9

Step 9: PYR [mitochondrial matrix]->Ac-CoA [mitochondrial matrix]
Inputs: PYR + NAD+ + CoA-SH
Outputs: Ac-CoA + NADH + H+ + CO2
Takes place in: mitochondrial matrix
Pyruvate is converted into Acetyl-CoA.
Where:
  Ac-CoA = acetyl-CoA(4-)
Leads to: step 10

Step 10: oxaloacetate + acetyl-CoA + H2O => citrate + CoA-SH
Inputs: OA + Ac-CoA + H2O
Outputs: CIT + CoA-SH
Takes place in: mitochondrial matrix
Catalysed by: CSY, obsolete citrate (Si)-synthase activity (EC 2.3.3.1)
Citrate synthase in the mitochondrial matrix catalyzes the reaction of oxaloacetate, acetyl-CoA, and H2O to form citrate and CoA-SH. Rice citrate synthase has not been characterized experimentally. Two candidate citrate synthase proteins predicted from analysis of the rice genomic DNA sequence have been identified and distinguished from potential peroxisomal citrate synthase isoforms based on sequence similarity to Arabidospsis thaliana proteins.
Where:
  CSY = any of citrate synthase (LOC_OS02G10070.1), citrate synthase (LOC_OS11G33240.1) (LOC4350660)
Follows, from another pathway: pyruvate + CoA-SH + NAD+ => acetyl-CoA + CO2 + NADH + H+
Leads to: step 1

Members (24): LOC4350660, LOC_OS01G22520, LOC_OS02G10070, LOC_OS05G06750, LOC_Os04g40310, LOC_Os10g35960, Os01g0276100, Os01g0649100, Os02g0595500, Os02g0621700, Os03g0136900, Os03g0337900, Os04g0394200, Os05g0574400, Os07g0496200, Os07g0577700, Os07g0695800, Os08g0120000, Os08g0191100, SDH1, SDH2-2, SDH3-1, SDH3-2, SDH4
Oryza sativa Indica Group genes: OsI_15669

Name of the pathway: TCA cycle (plant)
Plant Reactome R-OSA-1119533; GO: tricarboxylic acid cycle (GO:0006099)

Parent pathway: Generation of precursor metabolites and energy

The TCA cycle mediates the catabolism of acetyl-CoA to yield two molecules of CO2 and reducing equivalents in the form of NADH + H+ and FADH2. In plants, it is also an important source of carbon skeletons for biosynthetic reactions (Sweetlove et al. 2010).
There is strong evidence for malate providing the carbon skeletons for acetyl-CoA synthesis rather than pyruvate, especially in high energy demand situations and stress conditions. This variant reaction is catalyzed by NAD-dependent malic enzymes. In addition to malate generated in mitochondria, malate for acetyl-CoA synthesis could be derived from the vacuolar store (Araujo et al. 2012, Day and Hanson 1977, Grover et al. 1981, Millar et al. 2011, Tronconi et al. 2010a,b).
Developed by Gramene.org
References, PMID: 21477125, 16659908, 7294802, 21332361, 20554469, 20528775, 20133948